ZW10: innate immunity interactions
Curated in InnateDB. Organism: Homo sapiens.

- APP interacts with ZW10 (physical association). protein array, PMID 21832049